Reaction: [phosphorylase a] phosphohydrolase
KEGG reaction R00077
Also called: [glycogen phosphorylase] phosphohydrolase

[Equation]
Phosphorylase a + 4 H2O <=> 2 Phosphorylase b + 4 Orthophosphate

[Compounds]
H2O (C00001, H2O)
Orthophosphate (C00009, H3PO4)
Phosphorylase a (C02307)
Phosphorylase b (C02308)

[Enzymes]
[phosphorylase] phosphatase (EC 3.1.3.17)
